Polypeptide chain elongation in Xylella fastidiosa (strain M23)

Class: Protein biosynthesis

Member: Elongation factor P, gene efp (XfasM23_1576), UniProt B2I707
  Location: Cytoplasm
  Function: Involved in peptide bond synthesis. Alleviates ribosome stalling that occurs when 3 or more consecutive Pro residues or the sequence PPG is present in a protein, possibly by augmenting the peptidyl transferase activity of the ribosome. Modification of Lys-34 is required for alleviation.
  Evidence for the pathway: by sequence model
Member: Elongation factor protein EfpL, gene efpL (XfasM23_1338), UniProt B2I5W7
  Location: Cytoplasm
  Function: Involved in peptide bond synthesis. Alleviates ribosome stalling at di-proline-containing sequences; in rare cases stalled nascent peptides lacking di-Pro can also be rescued.
  Evidence for the pathway: by sequence model
